Organism: Homo sapiens

Subunits:
Cullin-1 (CUL1, UniProt Q13616). Core component of multiple cullin-RING-based SCF (SKP1-CUL1-F-box protein) E3 ubiquitin-protein ligase complexes, which mediate the ubiquitination of proteins involved in cell cycle progression, signal transduction and transcription. In the SCF complex, serves as a rigid scaffold that organizes the SKP1-F-box protein and RBX1 subunits. May contribute to catalysis through positioning of the substrate and the ubiquitin-conjugating enzyme. The E3 ubiquitin-protein ligase activity of the complex is dependent on the neddylation of the cullin subunit and exchange of the substrate recognition component is mediated by TIP120A/CAND1. The functional specificity of the SCF complex depends on the F-box protein as substrate recognition component. SCF(BTRC) and SCF(FBXW11) direct ubiquitination of CTNNB1 and participate in Wnt signaling. SCF(FBXW11) directs ubiquitination of phosphorylated NFKBIA. SCF(BTRC) directs ubiquitination of NFKBIB, NFKBIE, ATF4, SMAD3, SMAD4, CDC25A, FBXO5 and probably NFKB2. SCF(SKP2) directs ubiquitination of phosphorylated CDKN1B/p27kip and is involved in regulation of G1/S transition. SCF(SKP2) directs ubiquitination of ORC1, CDT1, RBL2, ELF4, CDKN1A, RAG2, FOXO1A, and probably MYC and TAL1. SCF(FBXW7) directs ubiquitination of cyclin E, NOTCH1 released notch intracellular domain (NICD), and probably PSEN1. SCF(FBXW2) directs ubiquitination of GCM1. SCF(FBXO32) directs ubiquitination of MYOD1. SCF(FBXO7) directs ubiquitination of BIRC2 and DLGAP5. SCF(FBXO33) directs ubiquitination of YBX1. SCF(FBXO1) directs ubiquitination of BCL6 and DTL but does not seem to direct ubiquitination of TP53. SCF(BTRC) mediates the ubiquitination of NFKBIA at 'Lys-21' and 'Lys-22'; the degradation frees the associated NFKB1-RELA dimer to translocate into the nucleus and to activate transcription. SCF(CCNF) directs ubiquitination of CCP110. SCF(FBXL3) and SCF(FBXL21) direct ubiquitination of CRY1 and CRY2. SCF(FBXO9) direct ubiquitination of TTI1 and TELO2. SCF(FBXO10) directs ubiquitination of BCL2.
F-box/WD repeat-containing protein 11 (FBXW11, UniProt Q9UKB1). Substrate recognition component of a SCF (SKP1-CUL1-F-box protein) E3 ubiquitin-protein ligase complex which mediates the ubiquitination and subsequent proteasomal degradation of target proteins. Probably recognizes and binds to phosphorylated target proteins. SCF(FBXW11) mediates the ubiquitination of phosphorylated CTNNB1 and participates in Wnt signaling. SCF(FBXW11) mediates the ubiquitination of phosphorylated NFKBIA, which degradation frees the associated NFKB1 to translocate into the nucleus and to activate transcription. SCF(FBXW11) mediates the ubiquitination of IFNAR1. Involved in the oxidative stress-induced a ubiquitin-mediated decrease in RCAN1. Mediates the degradation of CDC25A induced by ionizing radiation in cells progressing through S phase and thus may function in the intra-S-phase checkpoint. Has an essential role in the control of the clock-dependent transcription via degradation of phosphorylated PER1 and phosphorylated PER2. Is target of human immunodeficiency virus type 1 (HIV-1) protein VPU to polyubiquitinate and deplete BST2 from cells and antagonize its antiviral action.
NF-kappa-B inhibitor alpha (NFKBIA, UniProt P25963)
S-phase kinase-associated protein 1 (SKP1, UniProt P63208). Essential component of the SCF (SKP1-CUL1-F-box protein) ubiquitin ligase complex, which mediates the ubiquitination of proteins involved in cell cycle progression, signal transduction and transcription. In the SCF complex, serves as an adapter that links the F-box protein to CUL1. The functional specificity of the SCF complex depends on the F-box protein as substrate recognition component. SCF(BTRC) and SCF(FBXW11) direct ubiquitination of CTNNB1 and participate in Wnt signaling. SCF(FBXW11) directs ubiquitination of phosphorylated NFKBIA. SCF(BTRC) directs ubiquitination of NFKBIB, NFKBIE, ATF4, SMAD3, SMAD4, CDC25A, FBXO5 and probably NFKB2. SCF(SKP2) directs ubiquitination of phosphorylated CDKN1B/p27kip and is involved in regulation of G1/S transition. SCF(SKP2) directs ubiquitination of ORC1, CDT1, RBL2, ELF4, CDKN1A, RAG2, FOXO1A, and probably MYC and TAL1. SCF(FBXW7) directs ubiquitination of cyclin E, NOTCH1 released notch intracellular domain (NICD), and probably PSEN1. SCF(FBXW2) directs ubiquitination of GCM1. SCF(FBXO32) directs ubiquitination of MYOD1. SCF(FBXO7) directs ubiquitination of BIRC2 and DLGAP5. SCF(FBXO33) directs ubiquitination of YBX1. SCF(FBXO11) directs ubiquitination of BCL6 and DTL but does not seem to direct ubiquitination of TP53. SCF(BTRC) mediates the ubiquitination of NFKBIA at 'Lys-21' and 'Lys-22'; the degradation frees the associated NFKB1-RELA dimer to translocate into the nucleus and to activate transcription. SCF(CCNF) directs ubiquitination of CCP110. SCF(FBXL3) and SCF(FBXL21) direct ubiquitination of CRY1 and CRY2. SCF(FBXO9) direct ubiquitination of TTI1 and TELO2. SCF(FBXO10) direct ubiquitination of BCL2.

Enzyme or complex: Ubiquitin E3 ligase (NFKBIA, FBXW11, CUL1, SKP1A)